# Neurod1 (neuronal differentiation 1)

Organism: Rattus norvegicus
Source: PhosphoSitePlus regulatory sites

Modified sites with a known effect (2):
- S274 phosphorylation: PSFDGPLsPPLSING | domain Neuro_bHLH | function: intracellular localization | PMID 12297313; 25752781
- S336 phosphorylation: IPIDNIMsFDSHSHH | function: intracellular localization | process: cell growth, altered | PMID 14741104; 25752781

Protein type: DNA-binding; Transcription factor
UniProt: Q64289
